MNXR152469: UDP-glucose:flavonol 7-O-beta-D-glucosyltransferase

Reaction: UDP (MNXM1102128) + Flavonol 7-O-beta-D-glucoside (MNXM741528) = UDP-alpha-D-glucose (MNXM1364019) + flavonol (MNXM4588)
Not balanced or not checked.
Compounds:
- UDP (MNXM1102128; chebi:58223), C9H11N2O12P2, charge -3, SMILES O=C1C=CN([C@@H]2O[C@H](COP(=O)([O-])OP(=O)([O-])[O-])[C@@H](O)[C@H]2O)C(=O)N1
- Flavonol 7-O-beta-D-glucoside (MNXM741528; keggC:C15580), C21H20O9, charge 0, SMILES O=C1C(O)=C(C2=CC=CC=C2)OC2=C1C=CC(O[C@@H]1O[C@H](CO)[C@@H](O)[C@H](O)[C@H]1O)=C2
- UDP-alpha-D-glucose (MNXM1364019; chebi:58885), C15H22N2O17P2, charge -2, SMILES O=C1C=CN([C@@H]2O[C@H](COP(=O)([O-])OP(=O)([O-])O[C@H]3O[C@H](CO)[C@@H](O)[C@H](O)[C@H]3O)[C@@H](O)[C@H]2O)C(=O)N1
- flavonol (MNXM4588; chebi:5078), C15H10O3, charge 0, SMILES O=C1C(O)=C(C2=CC=CC=C2)OC2=C1C=CC=C2
EC numbers: 2.4.1.237 (flavonol 7-O-beta-glucosyltransferase)

The same reaction in each source database:
- KEGG R07338 (UDP-glucose:flavonol 7-O-beta-D-glucosyltransferase): UDP-glucose + Flavonol <=> UDP + Flavonol 7-O-beta-D-glucoside
- ModelSEED rxn05079 (UDP-glucose:flavonol 7-O-beta-D-glucosyltransferase; R07338): UDP-glucose + Flavonol = UDP + Flavonol 7-O-beta-D-glucoside
